Cttnbp2 (MGI:MGI:1353467)
Organism: Mus musculus
Type: Gene Ontology causal activity model

Annotated activities:
- Cttnbp2 has cytoskeletal regulatory protein binding [sequence orthology: GO_REF:0000008]
- Cttnbp2 acts causally upstream of or within actin cytoskeleton organization [sequence orthology: GO_REF:0000008]
Other statements:
- Cttnbp2 (located in actin cytoskeleton) [sequence orthology: GO_REF:0000008]